Cholinergic synapse - Homo sapiens (human)
KEGG pathway hsa04725
Organism: Homo sapiens (human) (Eukaryotes > Animals > Mammals > Primates)
Class: Organismal Systems > Nervous system

Acetylcholine (ACh) is a neurotransmitter widely distributed in the central (and also peripheral, autonomic and enteric) nervous system (CNS). In the CNS, ACh facilitates many functions, such as learning, memory, attention and motor control. When released in the synaptic cleft, ACh binds to two distinct types of receptors: Ionotropic nicotinic acetylcholine receptors (nAChR) and metabotropic muscarinic acetylcholine receptors (mAChRs). The activation of nAChR by ACh leads to the rapid influx of Na+ and Ca2+ and subsequent cellular depolarization. Activation of mAChRs is relatively slow (milliseconds to seconds) and, depending on the subtypes present (M1-M5), they directly alter cellular homeostasis of phospholipase C, inositol trisphosphate, cAMP, and free calcium. In the cleft, ACh may also be hydrolyzed by acetylcholinesterase (AChE) into choline and acetate. The choline derived from ACh hydrolysis is recovered by a presynaptic high-affinity choline transporter (CHT).

## Interactions and regulation
* Calcium cation activates PRKCA/PRKCB/PRKCG.
* Acetylcholine activates CHRM2, CHRM4, CHRNA7, CHRM1/CHRM3/CHRM5, CHRM5, CHRM3, CHRM1 and CHRNA3 group (CHRNA3, CHRNA4, CHRNA7, CHRNB2, CHRNB4, CHRNA6).
* CHRM2 activates GNB5 group (GNB5, GNAI1, GNAI2, GNAI3, GNAO1, GNB1, GNB2, GNB3, GNG3, GNG4, GNG5, GNG7, GNG10, GNG11, GNGT1, GNGT2, GNG13, GNG2, GNG12, GNB4, GNG8).
* GNB5 group inhibits CACNA1A/CACNA1B.
* CHRM4 activates GNB5 group.
* CHRM1 activates GNA11/GNAQ.
* GNA11/GNAQ activates PLCB1 group (PLCB1, PLCB2, PLCB3, PLCB4).
* PLCB1 group activates D-myo-Inositol 1,4,5-trisphosphate and Diacylglycerol.
* Diacylglycerol activates PRKCA/PRKCB/PRKCG.
* D-myo-Inositol 1,4,5-trisphosphate activates ITPR1/ITPR2/ITPR3.
* CHRM3 activates GNA11/GNAQ.
* CHRM5 activates GNA11/GNAQ.
* GNB5 group activates KCNJ3/KCNJ6 and PIK3R6/PIK3R5/PIK3CG.
* GNB5 group inhibits ADCY1 group (ADCY1, ADCY2, ADCY3, ADCY5, ADCY6, ADCY7, ADCY8, ADCY9, ADCY4).
* PIK3R6/PIK3R5/PIK3CG indirectly activates HRAS/KRAS/NRAS.
* HRAS/KRAS/NRAS indirectly activates MAP2K1.
* MAP2K1 activates MAPK1/MAPK3 by phosphorylation.
* MAPK1/MAPK3 activates FOS.
* ADCY1 group activates 3',5'-Cyclic AMP.
* 3',5'-Cyclic AMP activates PRKACA/PRKACB/PRKACG.
* PRKACA/PRKACB/PRKACG activates Sodium cation/Calcium cation.
* PRKACA/PRKACB/PRKACG activates ADCY1 group.
* PRKACA/PRKACB/PRKACG indirectly activates MAPK1/MAPK3.
* Sodium cation/Calcium cation activates CAMK4 group (CAMK4, CAMK2A, CAMK2B, CAMK2D, CAMK2G) and FYN.
* FYN activates PIK3CA group (PIK3CA, PIK3CB, PIK3CD, PIK3R1, PIK3R2, PIK3R3).
* PIK3CA group activates AKT3/AKT1/AKT2 by phosphorylation.
* AKT3/AKT1/AKT2 activates BCL2.
* CAMK4 group indirectly activates MAPK1/MAPK3.
* MAPK1/MAPK3 indirectly activates CREB3 group (CREB3, CREB1, CREB3L4, ATF4, CREB3L2, CREB3L3, CREB3L1, CREB5).
* CHRNA3 group activates JAK2.
* JAK2 activates PIK3CA group.

## Genes
* AKT3 (10000): AKT serine/threonine kinase 3 [K04456; EC 2.7.11.1]
* KCNJ18 (100134444): potassium inwardly rectifying channel subfamily J member 18 [K05005]
* CREB3 (10488): cAMP responsive element binding protein 3 [K09048]
* GNB5 (10681): G protein subunit beta 5 [K04539]
* ADCY1 (107): adenylate cyclase 1 [K08041; EC 4.6.1.1]
* ADCY2 (108): adenylate cyclase 2 [K08042; EC 4.6.1.1]
* ADCY3 (109): adenylate cyclase 3 [K08043; EC 4.6.1.1]
* P3R3URF-PIK3R3 (110117499): P3R3URF-PIK3R3 readthrough [K02649]
* CHAT (1103): choline O-acetyltransferase [K00623; EC 2.3.1.6]
* ADCY5 (111): adenylate cyclase 5 [K08045; EC 4.6.1.1]
* ADCY6 (112): adenylate cyclase 6 [K08046; EC 4.6.1.1]
* CHRM1 (1128): cholinergic receptor muscarinic 1 [K04129]
* CHRM2 (1129): cholinergic receptor muscarinic 2 [K04130]
* ADCY7 (113): adenylate cyclase 7 [K08047; EC 4.6.1.1]
* CHRM3 (1131): cholinergic receptor muscarinic 3 [K04131]
* CHRM4 (1132): cholinergic receptor muscarinic 4 [K04132]
* CHRM5 (1133): cholinergic receptor muscarinic 5 [K04133]
* CHRNA3 (1136): cholinergic receptor nicotinic alpha 3 subunit [K04805]
* CHRNA4 (1137): cholinergic receptor nicotinic alpha 4 subunit [K04806]
* CHRNA7 (1139): cholinergic receptor nicotinic alpha 7 subunit [K04809]
* ADCY8 (114): adenylate cyclase 8 [K08048; EC 4.6.1.1]
* CHRNB2 (1141): cholinergic receptor nicotinic beta 2 subunit [K04813]
* CHRNB4 (1143): cholinergic receptor nicotinic beta 4 subunit [K04815]
* ADCY9 (115): adenylate cyclase 9 [K08049; EC 4.6.1.1]
* CREB1 (1385): cAMP responsive element binding protein 1 [K05870]
* PIK3R6 (146850): phosphoinositide-3-kinase regulatory subunit 6 [K21290]
* CREB3L4 (148327): cAMP responsive element binding protein 3 like 4 [K09048]
* ADCY4 (196883): adenylate cyclase 4 [K08044; EC 4.6.1.1]
* AKT1 (207): AKT serine/threonine kinase 1 [K04456; EC 2.7.11.1]
* AKT2 (208): AKT serine/threonine kinase 2 [K04456; EC 2.7.11.1]
* PLCB1 (23236): phospholipase C beta 1 [K05858; EC 3.1.4.11]
* FOS (2353): Fos proto-oncogene, AP-1 transcription factor subunit [K04379]
* PIK3R5 (23533): phosphoinositide-3-kinase regulatory subunit 5 [K02649, K21290]
* FYN (2534): FYN proto-oncogene, Src family tyrosine kinase [K05703; EC 2.7.10.2]
* GNA11 (2767): G protein subunit alpha 11 [K04635]
* GNAI1 (2770): G protein subunit alpha i1 [K04630]
* GNAI2 (2771): G protein subunit alpha i2 [K04630]
* GNAI3 (2773): G protein subunit alpha i3 [K04630]
* GNAO1 (2775): G protein subunit alpha o1 [K04534]
* GNAQ (2776): G protein subunit alpha q [K04634]
* GNB1 (2782): G protein subunit beta 1 [K04536]
* GNB2 (2783): G protein subunit beta 2 [K04537]
* GNB3 (2784): G protein subunit beta 3 [K07825]
* GNG3 (2785): G protein subunit gamma 3 [K04540]
* GNG4 (2786): G protein subunit gamma 4 [K04541]
* GNG5 (2787): G protein subunit gamma 5 [K04542]
* GNG7 (2788): G protein subunit gamma 7 [K04543]
* GNG10 (2790): G protein subunit gamma 10 [K04545]
* GNG11 (2791): G protein subunit gamma 11 [K04546]
* GNGT1 (2792): G protein subunit gamma transducin 1 [K04548]
* GNGT2 (2793): G protein subunit gamma transducin 2 [K04549]
* HRAS (3265): HRas proto-oncogene, GTPase [K02833]
* ITPR1 (3708): inositol 1,4,5-trisphosphate receptor type 1 [K04958]
* ITPR2 (3709): inositol 1,4,5-trisphosphate receptor type 2 [K04959]
* ITPR3 (3710): inositol 1,4,5-trisphosphate receptor type 3 [K04960]
* JAK2 (3717): Janus kinase 2 [K04447; EC 2.7.10.2]
* KCNJ2 (3759): potassium inwardly rectifying channel subfamily J member 2 [K04996]
* KCNJ3 (3760): potassium inwardly rectifying channel subfamily J member 3 [K04997]
* KCNJ4 (3761): potassium inwardly rectifying channel subfamily J member 4 [K04998]
* KCNJ6 (3763): potassium inwardly rectifying channel subfamily J member 6 [K05000]
* KCNJ12 (3768): potassium inwardly rectifying channel subfamily J member 12 [K05005]
* KCNJ14 (3770): potassium inwardly rectifying channel subfamily J member 14 [K05007]
* KCNQ1 (3784): potassium voltage-gated channel subfamily Q member 1 [K04926]
* KCNQ2 (3785): potassium voltage-gated channel subfamily Q member 2 [K04927]
* KCNQ3 (3786): potassium voltage-gated channel subfamily Q member 3 [K04928]
* KRAS (3845): KRAS proto-oncogene, GTPase [K07827]
* ACHE (43): acetylcholinesterase (Yt blood group) [K01049; EC 3.1.1.7]
* ATF4 (468): activating transcription factor 4 [K04374]
* NRAS (4893): NRAS proto-oncogene, GTPase [K07828]
* GNG13 (51764): G protein subunit gamma 13 [K04547]
* PIK3CA (5290): phosphatidylinositol-4,5-bisphosphate 3-kinase catalytic subunit alpha [K00922; EC 2.7.1.153]
* PIK3CB (5291): phosphatidylinositol-4,5-bisphosphate 3-kinase catalytic subunit beta [K00922; EC 2.7.1.153]
* PIK3CD (5293): phosphatidylinositol-4,5-bisphosphate 3-kinase catalytic subunit delta [K00922; EC 2.7.1.153]
* PIK3CG (5294): phosphatidylinositol-4,5-bisphosphate 3-kinase catalytic subunit gamma [K00922, K21289; EC 2.7.1.153, 2.7.1.153]
* PIK3R1 (5295): phosphoinositide-3-kinase regulatory subunit 1 [K02649]
* PIK3R2 (5296): phosphoinositide-3-kinase regulatory subunit 2 [K02649]
* PLCB2 (5330): phospholipase C beta 2 [K05858; EC 3.1.4.11]
* PLCB3 (5331): phospholipase C beta 3 [K05858; EC 3.1.4.11]
* PLCB4 (5332): phospholipase C beta 4 [K05858; EC 3.1.4.11]
* GNG2 (54331): G protein subunit gamma 2 [K07826]
* PRKACA (5566): protein kinase cAMP-activated catalytic subunit alpha [K04345; EC 2.7.11.11]
* PRKACB (5567): protein kinase cAMP-activated catalytic subunit beta [K04345; EC 2.7.11.11]
* PRKACG (5568): protein kinase cAMP-activated catalytic subunit gamma [K04345; EC 2.7.11.11]
* PRKCA (5578): protein kinase C alpha [K02677; EC 2.7.11.13]
* PRKCB (5579): protein kinase C beta [K02677, K19662; EC 2.7.11.13, 2.7.11.13]
* PRKCG (5582): protein kinase C gamma [K02677, K19663; EC 2.7.11.13, 2.7.11.13]
* MAPK1 (5594): mitogen-activated protein kinase 1 [K04371; EC 2.7.11.24]
* MAPK3 (5595): mitogen-activated protein kinase 3 [K04371; EC 2.7.11.24]
* GNG12 (55970): G protein subunit gamma 12 [K04347]
* MAP2K1 (5604): mitogen-activated protein kinase kinase 1 [K04368; EC 2.7.12.2]
* KCNQ5 (56479): potassium voltage-gated channel subfamily Q member 5 [K04930]
* GNB4 (59345): G protein subunit beta 4 [K04538]
* BCL2 (596): BCL2 apoptosis regulator [K02161]
* SLC5A7 (60482): solute carrier family 5 member 7 [K14387]
* CREB3L2 (64764): cAMP responsive element binding protein 3 like 2 [K09048]
* SLC18A3 (6572): solute carrier family 18 member A3 [K14636]
* CACNA1A (773): calcium voltage-gated channel subunit alpha1 A [K04344]
* CACNA1B (774): calcium voltage-gated channel subunit alpha1 B [K04849]
* CACNA1C (775): calcium voltage-gated channel subunit alpha1 C [K04850]
* CACNA1D (776): calcium voltage-gated channel subunit alpha1 D [K04851]
* CACNA1F (778): calcium voltage-gated channel subunit alpha1 F [K04853]
* CACNA1S (779): calcium voltage-gated channel subunit alpha1 S [K04857]
* CAMK4 (814): calcium/calmodulin dependent protein kinase IV [K05869; EC 2.7.11.17]
* CAMK2A (815): calcium/calmodulin dependent protein kinase II alpha [K04515; EC 2.7.11.17]
* CAMK2B (816): calcium/calmodulin dependent protein kinase II beta [K04515; EC 2.7.11.17]
* CAMK2D (817): calcium/calmodulin dependent protein kinase II delta [K04515; EC 2.7.11.17]
* CAMK2G (818): calcium/calmodulin dependent protein kinase II gamma [K04515; EC 2.7.11.17]
* CREB3L3 (84699): cAMP responsive element binding protein 3 like 3 [K09048]
* PIK3R3 (8503): phosphoinositide-3-kinase regulatory subunit 3 [K02649]
* CHRNA6 (8973): cholinergic receptor nicotinic alpha 6 subunit [K04808]
* CHRFAM7A (89832): CHRNA7 (exons 5-10) and FAM7A (exons A-E) fusion [K04809]
* CREB3L1 (90993): cAMP responsive element binding protein 3 like 1 [K09048]
* KCNQ4 (9132): potassium voltage-gated channel subfamily Q member 4 [K04929]
* GNG8 (94235): G protein subunit gamma 8 [K04544]
* CREB5 (9586): cAMP responsive element binding protein 5 [K09047]

## Compounds on the reference map, across all species
CoA; Acetyl-CoA; Acetate; Calcium cation; Choline; Diacylglycerol; Potassium cation; 3',5'-Cyclic AMP; D-myo-Inositol 1,4,5-trisphosphate; Sodium cation; Acetylcholine; 1-Phosphatidyl-D-myo-inositol 4,5-bisphosphate

## Network elements
* Acetylcholine-CHRM-GNAQ/11 signaling pathway (N01894): Acetylcholine -> CHRM -> (GNAQ,GNA11) -> PLCB
* Transport of natrium/calcium, CHRN (N01895): Acetylcholine -> CHRN -> (Na+,Ca2+)
* Acetylcholine metabolism and transport in neuron (N01896): Acetylcholine -- ACHE -> Choline(extracellular) -- SLC5A7 -> Choline(cyto) -- CHAT -> Acetylcholine(cyto) -- SLC18A3 -> Acetylcholine(vesicular)

## Drugs
* Isoflurophate; Atropine (USP); Scopolamine (INN); Hyoscyamine (USP); Dexpanthenol (USP/INN); Physostigmine (USP); Anisotropine methylbromide (USAN); Chlorpromazine (USP/INN); Tropicamide (JP18/USP/INN); Oxybutynin (USAN/INN); Pralidoxime chloride (USP); Propantheline bromide (JP18/USP/INN); Pyridostigmine bromide (JP18/USP/INN); Carbachol (JAN/USP/INN); Pilocarpine (JAN/USP); Glycopyrrolate (USP); Mecamylamine hydrochloride (USP); Tolterodine (USAN/INN); Cevimeline hydrochloride (USAN); Demecarium bromide (USP/INN); Donepezil hydrochloride (JP18/USP); Methscopolamine bromide (USP); Clidinium bromide (USP/INN); Dicyclomine hydrochloride (JAN/USP); Hyoscyamine sulfate (USP); Mepenzolate bromide (JP18/INN); Methanthelinium bromide (INN); Oxybutynin chloride (USP); Tridihexethyl chloride (BAN); Rocuronium bromide (JAN/USP/INN); Benztropine mesylate (USP); Biperiden (JAN/USP/INN); Procyclidine hydrochloride (USP); Trihexyphenidyl hydrochloride (JP18/USP); Chlorpromazine hydrochloride (JP18/USP); Edrophonium chloride (JP18/USP/INN); Neostigmine bromide (JAN/USP/INN); Neostigmine methylsulfate (JP18/USP); Acetylcholine chloride (JP18/USP/INN); Bethanechol chloride (JP18/USP); Ambenonium chloride (JP18/INN); Cyclopentolate hydrochloride (JP18/USP); Hexocyclium metilsulfate (INN); Homatropine hydrobromide (JP18/USP); Isopropamide iodide (JAN/USP/INN); Oxyphencyclimine hydrochloride (JAN); Propiverine hydrochloride (JP18); Methylatropine nitrate (USAN); Trospium chloride (JAN/USP/INN); Profenamine hydrochloride (JAN); Tolterodine tartrate (JAN/USP); Piperidolate hydrochloride (JAN); Carpronium chloride (JAN/INN); Tiemonium iodide (JAN/INN); Distigmine bromide (JP18/INN); Piroheptine hydrochloride (JAN); Solifenacin succinate (JAN/USAN/INN); Pirenzepine hydrochloride (USAN); Methylbenactyzium bromide (JP18/INN); Diphenidol hydrochloride (USAN); Etomidoline (JAN/INN); Prifinium bromide (JAN/INN); Scopolamine butylbromide (JP18); Diponium bromide (JAN/INN); Butropium bromide (JP18/INN); Pipethanate hydrochloride (JAN); Bevonium methylsulfate (JAN); Valethamate bromide (JAN); Pralidoxime iodide (JAN/USAN); Diphenylpiperidinomethyldioxolan iodide (JAN); Hyoscyamine methylbromide (JAN); Darifenacin hydrobromide (JAN/USAN); Oxapium iodide (JP18/INN); Methixene hydrochloride (USAN); Tiquizium bromide (JAN/INN); Tiotropium bromide hydrate (JAN); Oxitropium bromide (JAN/INN); Aclatonium napadisilate (JAN); N-Methylscopolamine methylsulfate (JAN); Pipethanate ethobromide (JAN); Pridinol mesilate (JAN); Tacrine hydrochloride (USP); Atropine sulfate (JP18/USP); Homatropine methylbromide (USP); Scopolamine hydrobromide (USP); Galantamine hydrobromide (JAN/USP); Echothiophate iodide (USP); Pilocarpine hydrochloride (JP18/USP); Lobeline hydrochloride (JAN); Hexamethonium bromide (JAN/INN); Ipratropium bromide (USP); Biperiden hydrochloride (JP18/USP); Biperiden lactate (JAN/USP); Gallamine triethiodide (USP); Lobeline (INN); Flutropium bromide (JAN); Physostigmine salicylate (JAN/USP); Timepidium bromide hydrate (JP18); Rivastigmine tartrate; Dimetacrine (INN); Diethazine hydrochloride; Itopride hydrochloride (JAN); Aceclidine (USAN/INN); Altinicline maleate (USAN); Alvameline maleate (USAN); Atropine oxide hydrochloride (USAN); Benapryzine hydrochloride (USAN); Benzetimide hydrochloride (USAN); Benzilonium bromide (USAN/INN); Ladostigil tartrate (USAN); Mazaticol hydrochloride hydrate (JAN); Chlorpromazine hibenzate (JAN); Profenamine hibenzate (JAN); Nicotine (USP); Colforsin (USAN/INN); Darifenacin (USAN/INN); Dexetimide (USAN/INN); Icopezil maleate (USAN); Atropine methylbromide (JAN); Rivastigmine (JAN/USP/INN); Quilostigmine (USAN/INN); Dihexyverine hydrochloride (USAN); Physostigmine sulfate (USP); Diphenidol (USAN/INN); Diphenidol pamoate (USAN); Elantrine (USAN); Elucaine (USAN); Chlorpromazine phenolphthalinate (JAN); Esoxybutynin chloride (USAN); Ethybenztropine (USAN); Eucatropine hydrochloride (USP XXXII); Flindokalner (USAN/INN); Galantamine (USAN/INN); Heteronium bromide (USAN/INN); Hyoscyamine hydrobromide (USP); Mebeverine hydrochloride (USAN); Methacholine chloride (JAN/USP/INN); Metoquizine (USAN/INN); Milameline hydrochloride (USAN); Nicotine bitartrate (USAN); Nicotine polacrilex (USP); Pirenzepine hydrochloride hydrate (JP18); Parapenzolate bromide (USAN/INN); Pentapiperium methylsulfate (USAN); Phencarbamide (USAN); Pilocarpine nitrate (USP); Poldine methylsulfate (USAN); Pralidoxime mesylate (USAN); Propenzolate hydrochloride (USAN); Rapacuronium bromide (USAN/INN); Sabcomeline hydrochloride (USAN); Suronacrine maleate (USAN); Talsaclidine fumarate (USAN); Tazomeline citrate (USAN); Tebanicline tosylate (USAN); Tematropium methylsulfate (USAN); Tofenacin hydrochloride (USAN); Toquizine (USAN); Triampyzine sulfate (USAN); Imidafenacin (JAN/INN); Varenicline tartrate (JAN/USAN); Velnacrine maleate (USAN); Xanomeline (USAN); Xanomeline tartrate (USAN); Zifrosilone (USAN); Oxyphenonium bromide (INN); Diphemanil metilsulfate (INN); Fenpiverinium bromide (INN); Rociverine (INN); Difemerine (INN); Penthienate bromide (NF XIII); Otilonium bromide (INN); Pipenzolate bromide (INN); Cimetropium bromide (JAN/INN); Fesoterodine (INN); Phenglutarimide (INN); Bornaprine (INN); Tropatepine (INN); Choline alfoscerate (INN); Atropine oxide (INN); Benzatropine (INN); Benzetimide (INN); Cevimeline (INN); Cyclopentolate (INN); Cytisinicline (USAN); Dexetimide hydrochloride; Dicycloverine (INN); Dihexyverine (INN); Diethazine (INN); Donepezil (JAN/INN); Fentonium bromide (INN); Itopride (INN); Lobeline sulfate; Mazaticol (INN); Mebeverine (INN); Metixene (INN); Neostigmine (BAN); Oxyphencyclimine (INN); Pilocarpine borate; Piperidolate (INN); Pipethanate (INN); Pirenzepine (USAN/INN); Piroheptine (INN); Pridinol (INN); Pridinol hydrochloride; Procyclidine (INN); Profenamine (INN); Propiverine (INN); Solifenacin (INN); Tacrine (INN); Tiemonium methylsulfate; Trihexyphenidyl (INN); Tropatepine hydrochloride; Varenicline (INN); Aclidinium bromide (JAN/USAN/INN); Acotiamide hydrochloride (USAN); Fesoterodine fumarate (JAN/USAN); Ispronicline (INN/USAN); Rivanicline galactarate (USAN); Pozanicline (USAN); Pozanicline tartrate (USAN); Sofinicline (USAN); Sofinicline benzenesulfonate (USAN); Darotropium bromide (USAN/INN); Ezogabine (USAN); Ipidacrine hydrochloride hydrate (JAN); Carpronium chloride hydrate (JAN); Chlorpromazine tannate (JAN); Zanapezil fumarate (JAN); Latrepirdine (USAN/INN); Latrepirdine dihydrochloride (USAN); Dexmecamylamine (USAN); Dexmecamylamine hydrochloride (USAN); Umeclidinium (USAN); Umeclidinium bromide (JAN/USAN); Paraoxon; Bradanicline (USAN/INN); Bradanicline hydrochloride (USAN); Desfesoterodine (INN); Glycopyrronium (USAN); Glycopyrronium tosylate (USAN); Revefenacin (USAN/INN); Sofpironium bromide (JAN/USAN/INN); Telenzepine hydrochloride hydrate (JAN); Blarcamesine (USAN); Blarcamesine hydrochloride (USAN); Buntanetap (USAN); Buntanetap tartrate (USAN); Emraclidine (USAN/INN); Azetukalner (USAN/INN); Benzgalantamine (USAN/INN); Benzgalantamine gluconate (USAN); Opakalim (USAN); Aceclidine hydrochloride

## Related pathways
* Glycerophospholipid metabolism; MAPK signaling pathway; Calcium signaling pathway; Synaptic vesicle cycle; Fat digestion and absorption

## References
* Nestler EJ et al. Molecular neuropharmacology: A foundation for clinical neuroscience The McGraw-Hill Companies, Inc. (2001)
* Nicholls JG et al. From neuron to brain, 4th ed. Sunderland, MA: Sinauer associates (2001)
* Dajas-Bailador F and Wonnacott S. Nicotinic acetylcholine receptors and the regulation of neuronal signalling. Trends Pharmacol Sci 25:317-24 (2004) doi:10.1016/j.tips.2004.04.006
* Resende RR and Adhikari A. Cholinergic receptor pathways involved in apoptosis, cell proliferation and neuronal differentiation. Cell Commun Signal 7:20 (2009) doi:10.1186/1478-811X-7-20
* Origlia N et al. The role of cholinergic system in neuronal plasticity: focus on visual cortex and muscarinic receptors. Arch Ital Biol 146:165-88 (2008)
* Oldenburg IA and Ding JB. Cholinergic modulation of synaptic integration and dendritic excitability in the striatum. Curr Opin Neurobiol 21:425-32 (2011) doi:10.1016/j.conb.2011.04.004
* Lanzafame AA et al. Cellular signaling mechanisms for muscarinic acetylcholine receptors. Receptors Channels 9:241-60 (2003) doi:10.3109/10606820308263
* Brown DA. Muscarinic acetylcholine receptors (mAChRs) in the nervous system: some functions and mechanisms. J Mol Neurosci 41:340-6 (2010) doi:10.1007/s12031-010-9377-2
* Chang KT and Berg DK. Voltage-gated channels block nicotinic regulation of CREB phosphorylation and gene expression in neurons. Neuron 32:855-65 (2001) doi:10.1016/S0896-6273(01)00516-5
* Soreq H and Seidman S. Acetylcholinesterase--new roles for an old actor. Nat Rev Neurosci 2:294-302 (2001) doi:10.1038/35067589
* Sharma G and Vijayaraghavan S. Nicotinic receptor signaling in nonexcitable cells. J Neurobiol 53:524-34 (2002) doi:10.1002/neu.10114
* Araque A et al. Synaptically released acetylcholine evokes Ca2+ elevations in astrocytes in hippocampal slices. J Neurosci 22:2443-50 (2002) doi:10.1523/JNEUROSCI.22-07-02443.2002
* Lucas-Meunier E et al. Cholinergic modulation of the cortical neuronal network. Pflugers Arch 446:17-29 (2003) doi:10.1007/s00424-002-0999-2
* Abreu-Villaca Y et al. Developmental aspects of the cholinergic system. Behav Brain Res 221:367-78 (2011) doi:10.1016/j.bbr.2009.12.049
